Curated chemical-gene interactions, Comparative Toxicogenomics Database
Organism: organism not stated

The compound results in increased activity of protein:
- PTGDR (PMID 17430113)
- PTGDR2 (PMID 16256979)

Interactions in context:
- AKR1C3 protein results in increased metabolism of the compound (PMID 19997560)
- [AKR1C3 protein results in increased metabolism of the compound] which results in increased abundance of Dinoprost (PMID 19997560)
- [Niacin results in increased activity of HCAR2 protein] which results in increased chemical synthesis of the compound (PMID 17430113)
- [[Niacin results in increased activity of HCAR2 protein] which results in increased chemical synthesis of the compound] which results in increased chemical synthesis of 15-deoxyprostaglandin J2 (PMID 17430113)
- the compound binds to and results in increased activity of PPARG protein (PMID 18387855)
- the compound binds to and results in increased activity of PTGDR2 protein (PMID 21355602)
- ramatroban inhibits the reaction [the compound results in increased activity of PTGDR2 protein] (PMID 16256979)

Effects on cell and tissue processes:
- the compound results in increased chemotaxis (PMID 21355602)

Compound: Prostaglandin D2 (MeSH D015230)
